MNXR114710: S-adenosyl-L-methionine:orsellinate-[acp] O-methyltransferase

Reaction: S-adenosyl-L-homocysteine + 2-Methoxyorsellinate-[acp] = S-adenosyl-L-methionine + Orsellinate-[acp]
Not balanced or not checked.
Compounds:
- S-adenosyl-L-homocysteine (MNXM1102167; chebi:57856), C14H20N6O5S, charge 0, SMILES NC1=NC=NC2=C1N=CN2[C@@H]1O[C@H](CSCC[C@H]([NH3+])C(=O)[O-])[C@@H](O)[C@H]1O
- 2-Methoxyorsellinate-[acp] (MNXM164147; keggC:C21344), C9H9O3S*, charge 0, SMILES [*]SC(=O)C1=C(C)C=C(O)C=C1OC
- S-adenosyl-L-methionine (MNXM1363767; chebi:59789), C15H23N6O5S, charge 1, SMILES C[S+](CC[C@H]([NH3+])C(=O)[O-])C[C@H]1O[C@@H](N2C=NC3=C2N=CN=C3N)[C@H](O)[C@@H]1O
- Orsellinate-[acp] (MNXM165050; keggC:C21343), C8H7O3S*, charge 0, SMILES [*]SC(=O)C1=C(C)C=C(O)C=C1O
EC numbers: 2.1.1.-

The same reaction in each source database:
- KEGG R11413 (S-adenosyl-L-methionine:orsellinate-[acp] O-methyltransferase): S-Adenosyl-L-methionine + Orsellinate-[acp] <=> S-Adenosyl-L-homocysteine + 2-Methoxyorsellinate-[acp]
